energy-dependent translational throttle protein EttA
KEGG ortholog K06020
Symbol: ettA

[Functional classification]
* KEGG Orthology (KO) > Brite Hierarchies > Protein families: genetic information processing > Transfer RNA biogenesis
* Transfer RNA biogenesis > Prokaryotic type > tRNA transport factors > tRNA export factors

[Genes in model organisms]
* Escherichia coli K-12 MG1655: ettA
* Mycobacterium tuberculosis H37Rv: Rv2477c
* Pseudomonas aeruginosa PAO1: PA4595

[Cross-references]
* COG: COG0488
* TC: 3.A.1.120.8

[References]
* Boel G et al. The ABC-F protein EttA gates ribosome entry into the translation elongation cycle. Nat Struct Mol Biol 21:143-51 (2014) PMID:24389466
